Ligand: PTPRC
Organism: Homo sapiens
Protein name: Receptor-type tyrosine-protein phosphatase C

Receptors in cell-cell communication lists:
1. CD22 (B-cell receptor CD22): listed by Baccin 2019 (via LIANA), CellChatDB (via LIANA), CellChatDB v2, CellPhoneDB (via LIANA), CellPhoneDB v5, Cellinker (via LIANA), ConnectomeDB2025, ICELLNET v2, NicheNet v1, NicheNet v2, OmniPath ligrecextra, connectomeDB2020; CD45 signalling; cell-cell contact; receptor-receptor; plasma membrane ligand; inferred from the human pair; PMID 12115612, 7537381, 15240561, 10648410, 16408005
2. MRC1 (Macrophage mannose receptor 1): listed by CellChatDB (via LIANA), CellChatDB v2, CellPhoneDB (via LIANA), CellPhoneDB v5, Cellinker (via LIANA), ConnectomeDB2025, NicheNet v2, OmniPath ligrecextra, connectomeDB2020; CD45 signalling; cell-cell contact; receptor-receptor; plasma membrane ligand; inferred from the human pair; PMID 27601670, 10575006
3. CD4 (T-cell surface glycoprotein CD4): listed by NicheNet v1, NicheNet v2; predicted
4. DPP4 (Dipeptidyl peptidase 4): listed by Cellinker (via LIANA), NicheNet v2
5. CD2 (T-cell surface antigen CD2): listed by NicheNet v1; predicted
6. CD247 (T-cell surface glycoprotein CD3 zeta chain): listed by NicheNet v2
7. CD28 (T-cell-specific surface glycoprotein CD28): listed by NicheNet v1; predicted
8. CD44 (CD44 antigen): listed by NicheNet v1; predicted
9. CD8A (T-cell surface glycoprotein CD8 alpha chain): listed by NicheNet v1; predicted
10. CDH2 (Cadherin-2): listed by NicheNet v1; predicted
11. CXCR4 (C-X-C chemokine receptor type 4): listed by NicheNet v1; predicted
12. EGFR (Epidermal growth factor receptor): listed by NicheNet v1; predicted
13. EPOR (Erythropoietin receptor): listed by NicheNet v1; predicted
14. ERBB2 (Receptor tyrosine-protein kinase erbB-2): listed by NicheNet v1; predicted
15. GHR (Growth hormone receptor): listed by NicheNet v1; predicted
16. IFNAR1 (Interferon alpha/beta receptor 1): listed by NicheNet v1; predicted
17. INSR (Insulin receptor): listed by NicheNet v1; predicted
18. ITGAL (Integrin alpha-L): listed by NicheNet v1; predicted
19. LEPR (Leptin receptor): listed by NicheNet v1; predicted
20. MET (Hepatocyte growth factor receptor): listed by NicheNet v1; predicted
21. NTRK1 (High affinity nerve growth factor receptor): listed by NicheNet v1; predicted
22. PDGFRB (Platelet-derived growth factor receptor beta): listed by NicheNet v1; predicted
23. SEMA4D (Semaphorin-4D): listed by OmniPath ligrecextra; most lists have ligand and receptor the other way round; PMID 8955171, 11254687
24. TEK (Angiopoietin-1 receptor): listed by NicheNet v1; predicted
25. TIE1 (Tyrosine-protein kinase receptor Tie-1): listed by NicheNet v1; predicted